Category: EMX homeobox
Organism: Homo sapiens
Source: UniProt family, family

Members (4):
- EMX1, EMX2, VAX1, VAX2